RHEA:58708: rifampicin ortho-naphthoquinone carboxamide = rifampicin para-naphthoquinone carboxamide

Left side:
- rifampicin ortho-naphthoquinone carboxamide [rifampicin ortho-naphthoquinone carboxamide(2−)]: CHEBI:142730; formula C43H56N4O13, charge -2; SMILES CO[C@@H](/C=C/O[C@@]1(C)Oc2c(C)c([O-])c3c(c2C1=O)C([O-])=C(/C=N/N1CCN(C)CC1)C(=O)C3=O)[C@@H](C)[C@@H](OC(C)=O)[C@H](C)[C@H](O)[C@H](C)[C@@H](O)[C@@H](C)/C=C/C=C(/C)C(N)=O
Right side:
- rifampicin para-naphthoquinone carboxamide [rifampicin para-naphthoquinone carboxamide(2−)]: CHEBI:142731; formula C43H56N4O13, charge -2; SMILES CO[C@@H](/C=C/O[C@@]1(C)Oc2c(C)c([O-])c3c(c2C1=O)C(=O)C(/C=N/N1CCN(C)CC1)=C([O-])C3=O)[C@@H](C)[C@@H](OC(C)=O)[C@H](C)[C@H](O)[C@H](C)[C@@H](O)[C@@H](C)/C=C/C=C(/C)C(N)=O
Reaction SMILES (left to right): CO[C@@H](/C=C/O[C@@]1(C)OC2=C(C)C([O-])=C3C(=O)C(=O)C(/C=N/N4CCN(C)CC4)=C([O-])C3=C2C1=O)[C@@H](C)[C@@H](OC(C)=O)[C@H](C)[C@H](O)[C@H](C)[C@@H](O)[C@@H](C)/C=C/C=C(/C)C(N)=O>>CO[C@@H](/C=C/O[C@@]1(C)OC2=C(C)C([O-])=C3C(=O)C([O-])=C(/C=N/N4CCN(C)CC4)C(=O)C3=C2C1=O)[C@@H](C)[C@@H](OC(C)=O)[C@H](C)[C@H](O)[C@H](C)[C@@H](O)[C@@H](C)/C=C/C=C(/C)C(N)=O
Status: approved, chemically balanced.
Comment: RHEA:58708 part of RHEA:58696 RHEA:58708 part of RHEA:58712

Literature: PMID:29578336
